Organism: Aspergillus nidulans (strain FGSC A4 / ATCC 38163 / CBS 112.46 / NRRL 194 / M139) (Emericella nidulans)

Sub-pathway: (S)-allantoin from urate
Step 1 of 3: Uricase, gene uaZ, UniProt P33282, EC 1.7.3.3
  urate + O2 + H2O = 5-hydroxyisourate + H2O2 [RHEA:21368] PMID:8226863
  Location: Peroxisome
  Function: Catalyzes the oxidation of uric acid to 5-hydroxyisourate, which is further processed to form (S)-allantoin.

Pathway: urate degradation (purine metabolism) in Aspergillus nidulans (strain FGSC A4 / ATCC 38163 / CBS 112.46 / NRRL 194 / M139) (Emericella nidulans).
